Stat5b (MGI:MGI:103035)
Organism: Mus musculus
Type: Gene Ontology causal activity model

Annotated activities:
- Stat5b has DNA binding [direct assay: PMID 10485657]
- Stat5b has RNA polymerase II cis-regulatory region sequence-specific DNA binding; input Gata3 [direct assay: PMID 19666510]
- Stat5b acts causally upstream of or within sex differentiation [mutant phenotype: PMID 17412818]
- Stat5b acts causally upstream of or within natural killer cell differentiation [genetic interaction: PMID 10072077]
- Stat5b acts causally upstream of or within positive regulation of activated T cell proliferation [genetic interaction: PMID 10485657]
- Stat5b acts causally upstream of or within T cell homeostasis (acts on population of T cell) [genetic interaction: PMID 10072077]
- Stat5b acts causally upstream of or within positive regulation of gamma-delta T cell differentiation [genetic interaction: PMID 15294943]
- Stat5b acts causally upstream of or within luteinization [genetic interaction: PMID 9630227]
- Stat5b acts causally upstream of or within response to interleukin-2 [mutant phenotype: PMID 9841920]
- Stat5b acts causally upstream of or within lipid storage (occurs in abdominal fat pad) [genetic interaction: PMID 9630227]
- Stat5b acts causally upstream of or within positive regulation of natural killer cell mediated cytotoxicity [mutant phenotype: PMID 9841920]
- Stat5b acts causally upstream of or within positive regulation of natural killer cell differentiation [mutant phenotype: PMID 9841920]
- Stat5b acts causally upstream of or within development of animal secondary male sexual characteristics [genetic interaction: PMID 9630227]
- Stat5b acts causally upstream of or within positive regulation of lymphocyte differentiation [genetic interaction: PMID 15294943]
- Stat5b acts causally upstream of or within Peyer's patch development (results in development of Peyer's patch) [genetic interaction: PMID 15294943]
- Stat5b acts causally upstream of or within positive regulation of natural killer cell proliferation [mutant phenotype: PMID 9841920]
- Stat5b acts causally upstream of or within lactation [mutant phenotype: PMID 11706048]
- Stat5b acts causally upstream of or within regulation of steroid metabolic process [genetic interaction: PMID 15471942]
- Stat5b acts causally upstream of or within positive regulation of inflammatory response [genetic interaction: PMID 10652277]
- Stat5b acts causally upstream of or within T cell differentiation in thymus (occurs in thymus; results in acquisition of features of T cell) [genetic interaction: PMID 15294943]
- Stat5b acts causally upstream of or within positive regulation of transcription by RNA polymerase II [direct assay, genetic interaction, mutant phenotype: PMID 10485657, PMID 10652277, PMID 19666510, PMID 9630227]
- Stat5b acts causally upstream of or within positive regulation of mitotic cell cycle [genetic interaction: PMID 10072077]
- Stat5b acts causally upstream of or within positive regulation of B cell differentiation [genetic interaction: PMID 10979977]
- Stat5b acts causally upstream of or within development of animal secondary female sexual characteristics [mutant phenotype: PMID 9630227]
- Stat5b acts causally upstream of or within positive regulation of cell population proliferation [genetic interaction: PMID 10652277]
- Stat5b acts causally upstream of or within negative regulation of erythrocyte differentiation (occurs in spleen) [genetic interaction: PMID 10072077]
- Stat5b acts causally upstream of or within cell surface receptor signaling pathway via JAK-STAT (occurs in T cell) [direct assay: PMID 10485657]
- Stat5b acts causally upstream of or within negative regulation of apoptotic process [genetic interaction: PMID 10652277]
- Stat5b acts causally upstream of or within positive regulation of interleukin-2 production [genetic interaction: PMID 10072077]
- Stat5b acts causally upstream of or within regulation of transcription by RNA polymerase II (input Tcrg) [genetic interaction: PMID 15294943]
- Stat5b acts causally upstream of or within cytokine-mediated signaling pathway (occurs in T cell) [direct assay: PMID 10485657]
- Stat5b acts causally upstream of or within response to interleukin-15 [mutant phenotype: PMID 9841920]
- Stat5b acts causally upstream of or within regulation of cell adhesion [mutant phenotype: PMID 11706048]
- Stat5b acts causally upstream of or within mast cell migration [mutant phenotype: PMID 24068671]
- Stat5b acts causally upstream of or within progesterone metabolic process (occurs in blood) [genetic interaction: PMID 15471942]
- Stat5b acts causally upstream of or within female pregnancy [genetic interaction: PMID 15471942]
- Stat5b acts causally upstream of or within regulation of epithelial cell differentiation [mutant phenotype: PMID 11706048]
- Stat5b acts causally upstream of or within positive regulation of multicellular organism growth [mutant phenotype: PMID 9630227]
- Stat5b acts causally upstream of or within response to interleukin-4 [mutant phenotype: PMID 9841920]
- Stat5b has protein binding; input Sac3d1 [physical interaction: PMID 18838617]
Other statements:
- Stat5b (located in cytoplasm) [direct assay: PMID 12634107]
- Stat5b (located in nucleus) [direct assay: PMID 12147240]